Pathway: heme O biosynthesis
Organism: Thermosynechococcus vestitus (strain NIES-2133 / IAM M-273 / BP-1)

Class: Porphyrin-containing compound metabolism

Sub-pathway: heme O from protoheme
Step 1 of 1: Protoheme IX farnesyltransferase, gene ctaB (tll1893), UniProt Q8DHQ2, EC 2.5.1.141
  heme b + (2E,6E)-farnesyl diphosphate + H2O = Fe(II)-heme o + diphosphate [RHEA:28070]
  Location: Cell inner membrane; Multi-pass membrane protein
  Evidence for the pathway: by sequence model
